Automatic matches of the figure's words to Homo sapiens gene names (unchecked): GSR, GLRX, HK2, ALDOC, PGD, LDHA
Automatic matches of the figure's words to Mus musculus gene names (unchecked): Br, gs, Gs, Gsr, Glrx, Hk2, Aldoc, Pgd, Ldha

Caption: Metabolites and genes that are upregulated in induced E+R+ lung tissue vs. induced E-R+ tissue are shown in red (genes are outlined). Metabolites and genes that are downregulated in E+R+ mice are shown in green. An asterisk indicates that the molecule is regulated in the opposite direction in lungs treated with the BIBW 2992 + rapamycin combination. Box plots represent results for individual metabolites. The Y-axis is a scaled intensity value that represents the ratio between E-R+ and E+R+ lungs at 2 and 8 weeks pi with doxycycline, or on the right side of the plots, the ratio between vehicle-treated (V) and BIBW 2992 (B), rapamycin (R), or BIBW 2992 + rapamycin (B+R)-treated lung samples after 4 weeks of treatment. The + inside box represents mean value, bar inside b represents median value, the upper bar represents maximum of distribution, the lower bar represents minimum of distribution, and the circles represent extreme data points. (A) Glutathione metabolism. GPX is unchanged in E+R+ vs. E-R+ lungs but is downregulated in treated lungs. γ–GCS: gamma-glutamylcysteine synthetase; GS: glutathione synthetase; GSR: glutathione reductase; GPX: glutathione peroxidase; GLRX: glutaredoxin; GST: glutathione S-transferase; ROS: reactive oxygen species. (B) Glycolysis and pentose phosphate pathways. HK2: Hexokinase 2; PFK phosphofructokinase; LDHA: lactate dehydrogenase; ENO: enolase 1; ALDOC: aldolase C; PKM2: pyruvate kinase M; PGM1: phosphoglucomutase; PGD: phosphogluconate dehydrogenase; TKT: transketolase.
Paper: Temporal molecular and biological assessment of an erlotinib-resistant lung adenocarcinoma model reveals markers of tumor progression and treatment response. Zoë Weaver, et al. Cancer Res. ;72(22):5921-5933. PMC3500850, F4
Pathway figure: Temporal molecular and biological assessment of an erlotinib-resistant lung adenocarcinoma model reveals markers of tumor progression and treatment response
